Relations of Homo sapiens ZNF252P-AS1 in Comparative Toxicogenomics Database, through Pathway Commons

ZNF252P-AS1 is affected by folic acid [PMID 21867686].